OptFlux repository model iCM925: Alanine, aspartate and glutamate metabolism /// Pyrimidine metabolism
Organism: an organism that the file does not name
2 reactions and 4 genes.

1. Carbamoyl-phosphate synthase (glutamine-hydrolysing) (CBPS), EC 6.3.5.5
   2 atp + gln-L + h2o + hco3 → 2 adp + cbp + glu-L + 2 h + pi  (cytoplasm)
   Genes: Cbei_0028 or Cbei_0029

2. Aspartate carbamoyltransferase (ASPCT), EC 2.1.3.2
   asp-L + cbp → cbasp + h + pi  (cytoplasm)
   Genes: Cbei_1000 or Cbei_1001